Organism: Homo sapiens

Complexes listed under this subunit:
1. [this subunit], GGCX [PDB; PDB:9bvm]
2. Active Protein C complex: [this subunit] x2 [ComplexPortal, PDB; PMID 12029084, 14755292, 25651845, 12524220; PDB:3f6u, PDB:1aut, PDB:6m3c, PDB:6m3b]

Subunit: PROC